A mathematical model


Rules and equations
- d(Cm)/dt = (Qm * (Cart - Cm) - kout * Cm) / Vm
- d(Cpa)/dt = Qt * (Cinj - Cpa) / Vmix
- Cart = Carttemp * (1 - Elung * 0.01)
- Em = baseLeff - Seff * Cm
- d(Carttemp)/dt = Qt / Vlung * (Cpa - Carttemp)
- Cinj = {dose / T / Qinj if time < (T + t__min * 60) * 0.0166667; otherwise 0} * 60
- d(Ccap)/dt = (Qorgan * (Cart - Ccap) + PS * (Cpc - Ccap)) / Vcap
- d(Cpc)/dt = PS * (Ccap - Cpc) / Vpc

Parameters
Cpc = 0 ug/mL; Qt = 5.6 L/min; Cpa = 0 ug/mL; Vlung = 1.06 litre; Vcap = 0.143 litre; T = 1 second; Qm = 0.122 L/min; dose = 100 mg; Vmix = 0.255 litre; Qinj = 1 L/min; Ccap = 0 ug/mL; PS = 0.032 L/min
Cm = 0 ug/mL; Vpc = 0.035 litre; Carttemp = 0 ug/mL; Elung = 0.32; kout = 0.062 L/min; Seff = 11.08 L/mg; baseLeff = 3.16; Qorgan = 0.122 L/min; Vm = 0.45 litre

This is Comp2_LignocainePassage_0 (Physiome JSim model).



MODEL NUMBER: 0111 MODEL NAME: Comp2_LignocainePassage SHORT DESCRIPTION: A model of the first pass passage of drugs from i.v. injection site to the heart based on the work of Upton RN, 1996. Models the kinetics and dynamics of induction of anaesthesia (lignocaine) in sheep. DETAILED DESCRIPTION: (abstract excerpt) A general model based on indicator dilution principles of the initial distribution and effects of drugs in a target organ after i.v. bolus administration is presented. The model was validated from previous studies of myocardial pharmacokinetics and pharmacodynamics of lignocaine in sheep. It is proposed that i.v. drug injection produces a concentration “peak” of drug in venous blood, which is attenuated by vascular mixing, and lung and heart kinetics, as the drug is transported from the injection site to the heart where it exerts its effects. The model predicted that the first passage of this peak through the heart was the principal component of myocardial concentrations of lignocaine for 10 min after injection before recirculation became important.
Injection rate, cardiac output and myocardial blood flow are important determinants of the magnitude of the first pass peak. This model provides a physiological framework for analyzing the initial distribution of drugs and gives the user a feel for the importance of dosage, injection duration and blood flow in targeting an organ specific dosage level. It is considered a 'comp2' model as the organ (heart) is modeled as a simple two compartment blood-tissue exchange (CTEX).
SHORTCOMINGS/GENERAL COMMENTS: - See 'Notes' page for more information about parameter sets and plot pages to reproduce figures in paper. - Model does not take into account recirculation of blood/drug which will effect drug organ concentrations over an extended time.
KEY WORDS: pharmacokinetics, models, heart, myocardium, metabolism, anaesthetics, lignocaine, sheep, Data, Transport physiology, Compartmental, Comp2, Publication
REFERENCES: Upton, R.N., A model of the first pass passage of drugs from i.v. injection site to the heart-parameter estimates for lignocaine in the sheep, 1996 British J. of Anaesth, 77, 764-772.
Upton RN, Ludbrook GL. A physiological model of induction of anaesthesia with propofol in sheep. 1. Structure and estimation of variables. 1997, British J. of Anaesth, 79:4, 497-504.
Ludbrook GL and Upton RN. A physiological model of induction of anaesthesia with propofol in sheep. 2. Model analysis and implications for dose requirements. 1997, British J. of Anaesth, 79:4, 505-513.
REVISION HISTORY: Original Author :BEJ: jul/01/2015 Revised by: :Date : Update comment
When citing JSim please use this reference: Butterworth E, Jardine BE, Raymond GM, Neal ML, Bassingthwaighte JB. JSim, an open-source modeling system for data analysis [v3; ref status: indexed, http://f1000r.es/3n0] F1000Research 2014, 2:288 (doi: 10.12688/f1000research.2-288.v3)